Pathway figure: Iron recycled and released by TAMs sustains the cancer progression
Paper: Understanding Metal Dynamics Between Cancer Cells and Macrophages: Competition or Synergism?. Marina Serra, et al. Front Oncol. 2020;10:646. PMC7203474, F2
Text mining of the figure suggests these Homo sapiens genes: TF, CP, LCN2, SCARA5, TAM

Caption: Iron recycled and released by TAMs sustains the cancer progression. The pro-tumoral/anti-inflammatory macrophages adopt an iron-export phenotype. The released iron is absorbed by cancer cells, driven to mitochondria via mitoferrin-2 (Mfrn-2) and delivered to Fe-S clusters proteins essential for mitochondrial respiration and the activities of TCA cycle enzymes. TAMs rely on uptake of senescent red blood cells (RBC) and on the activity of heme oxygenase 1 (HO-1) in order to recycle heme-iron and increase labile iron pool (LIP). Iron can be released via ferroportin (FPN) and after ceruloplasmin (CP) activity loaded onto circulating transferrin (Tf) for its uptake by cancer cells via the transferrin receptor (TfR). Alternatively, TAMs can use lipocalin-2 system or release ferritin to transfer iron. During cancer progression, tumor cells increase iron storage by ferritin (FT) overexpression, and iron uptake by upregulation of the ferritin light chain binding protein Scara5, transferrin-receptor (TfR) and lipocalin-2receptor (Lcn-2R). At the same time cancer cells decrease iron export by deregulation of ferroportin1 (FPN1). The figures have been prepared by assembling in-house built cellular metabolic pathway outlines with a modified and adapted version of BioRender images.
